Pathway figure: Hoxa5 alleviates obesity‐induced chronic inflammation by co‐ordinating adipocyte ER stress and polarization of M2 macrophages in mouse adipose tissue
Paper: Hoxa5 alleviates obesity‐induced chronic inflammation by reducing ER stress and promoting M2 macrophage polarization in mouse adipose tissue. Weina Cao, et al. J Cell Mol Med. 2019 Oct;23(10):7029-7042. PMC6787506, F7
Candidate Homo sapiens genes, from OCR of the figure and alias matching: HOXA5, EIF2AK3, EIF2A, EIF2S1, DDIT3

Caption: Hoxa5 alleviates obesity‐induced chronic inflammation by co‐ordinating adipocyte ER stress and polarization of M2 macrophages in mouse adipose tissue. Hoxa5 alleviates ER stress and inflammatory responses by inhibiting the eIF2α/PERK signalling pathway in adipocytes. Hoxa5 transcriptionally activates the PPARγ pathway to promote polarization of M2 macrophages, which in turn alleviates chronic inflammation of adipocytes
